KTI11 (SGD:S000007587)
Organism: Saccharomyces cerevisiae S288C
Type: Gene Ontology causal activity model

Annotated activities:
- KTI11 has iron ion binding [direct assay: PMID 18021800]
- KTI11 acts in protein histidyl modification to diphthamide [mutant phenotype: PMID 15485916]
- KTI11 acts in tRNA wobble uridine modification [mutant phenotype: PMID 18755837]
- KTI11 has oxidoreductase activity, acting on iron-sulfur proteins as donors [direct assay: PMID 18021800]
- KTI11 has zinc ion binding [direct assay: PMID 18021800]
Other statements:
- KTI11 (located in cytoplasm) [high throughput direct assay: PMID 14562095]
- KTI11 (located in nucleus) [direct assay: PMID 18627462]